RHEA:40143: (9Z,12Z)-octadecadienoyl-CoA + H2O = (9Z,12Z)-octadecadienoate + CoA + H(+)

Left side:
- (9Z,12Z)-octadecadienoyl-CoA [linoleoyl-CoA(4−)]: CHEBI:57383; formula C39H62N7O17P3S, charge -4; SMILES CCCCC/C=C\C/C=C\CCCCCCCC(=O)SCCNC(=O)CCNC(=O)[C@H](O)C(C)(C)COP(=O)([O-])OP(=O)([O-])OC[C@H]1O[C@@H](n2cnc3c(N)ncnc32)[C@H](O)[C@@H]1OP(=O)([O-])[O-]
- H2O [water]: CHEBI:15377; formula H2O, charge 0; SMILES O
Right side:
- (9Z,12Z)-octadecadienoate [linoleate]: CHEBI:30245; formula C18H31O2, charge -1; SMILES CCCCC/C=C\C/C=C\CCCCCCCC(=O)[O-]
- CoA [coenzyme A(4−)]: CHEBI:57287; formula C21H32N7O16P3S, charge -4; SMILES CC(C)(COP(=O)([O-])OP(=O)([O-])OC[C@H]1O[C@@H](n2cnc3c(N)ncnc32)[C@H](O)[C@@H]1OP(=O)([O-])[O-])[C@@H](O)C(=O)NCCC(=O)NCCS
- H(+) [hydron]: CHEBI:15378; formula H, charge 1; SMILES [H+]
Reaction SMILES (left to right): CCCCC/C=C\C/C=C\CCCCCCCC(=O)SCCNC(=O)CCNC(=O)[C@H](O)C(C)(C)COP(=O)([O-])OP(=O)([O-])OC[C@H]1O[C@@H](N2C=NC3=C2N=CN=C3N)[C@H](O)[C@@H]1OP(=O)([O-])[O-].[H]O[H]>>CCCCC/C=C\C/C=C\CCCCCCCC(=O)[O-].CC(C)(COP(=O)([O-])OP(=O)([O-])OC[C@H]1O[C@@H](N2C=NC3=C2N=CN=C3N)[C@H](O)[C@@H]1OP(=O)([O-])[O-])[C@@H](O)C(=O)NCCC(=O)NCCS.[H+]
Status: approved, chemically balanced.
Gene Ontology function: GO:0052816 long-chain fatty acyl-CoA hydrolase activity
Specific form of: a long-chain fatty acyl-CoA + H2O = a long-chain fatty acid + CoA + H(+) (RHEA:67680)

Enzymes curated in Swiss-Prot (12 proteins, 4 organisms):
- Arabidopsis thaliana (Mouse-ear cress): ACH2, Acyl-CoA hydrolase 2 (F4HU51; physiological direction left-to-right; experimental; PMID:14660652)
- Homo sapiens (Human): ACOT8, Acyl-coenzyme A thioesterase 8 (O14734; physiological direction left-to-right; by similarity); ACOT2, Acyl-coenzyme A thioesterase 2, mitochondrial (P49753; physiological direction left-to-right; by similarity); THEM5, Acyl-coenzyme A thioesterase THEM5 (Q8N1Q8; physiological direction left-to-right; experimental; PMID:22586271); ACOT4, Peroxisomal succinyl-coenzyme A thioesterase (Q8N9L9; physiological direction left-to-right; experimental; PMID:16940157)
- Mus musculus (Mouse): Acot8, Acyl-coenzyme A thioesterase 8 (P58137; physiological direction left-to-right; experimental; PMID:11673457); Acot5, Acyl-coenzyme A thioesterase 5 (Q6Q2Z6; physiological direction left-to-right; experimental; PMID:16940157, PMID:15007068); Them5, Acyl-coenzyme A thioesterase THEM5 (Q9CQJ0; physiological direction left-to-right; by similarity); Acot3, Acyl-coenzyme A thioesterase 3 (Q9QYR7; physiological direction left-to-right; experimental; PMID:15007068, PMID:16940157); Acot2, Acyl-coenzyme A thioesterase 2, mitochondrial (Q9QYR9; physiological direction left-to-right; experimental; PMID:25114170)
- Rattus norvegicus (Rat): Acot2, Acyl-coenzyme A thioesterase 2, mitochondrial (O55171; physiological direction left-to-right; by similarity); Acot8, Acyl-coenzyme A thioesterase 8 (Q8VHK0; physiological direction left-to-right; by similarity)

Literature: PMID:16940157, PMID:22586271, PMID:11673457
